SCAMP3 (secretory carrier membrane protein 3)
Homo sapiens, PhosphoSitePlus regulatory sites

Protein type: Membrane protein, integral; Membrane protein, multi-pass; Vesicle
UniProt: O14828

Modified sites with a known effect (2):
- Y35 phosphorylation: QHRPSRQyATLDVYN | function: molecular association, regulation | protein binding: EGFR (induced) | PMID 33850265
- Y86 phosphorylation: EPKNYGSySTQASAA | function: molecular association, regulation; phosphorylation | process: cell cycle regulation; carcinogenesis, inhibited; cell growth, inhibited | protein binding: EGFR (induced) | note: induces EGFR degradation, inhibits ERK phosphorylation | PMID 33850265
